Hydrogen sulfide biosynthesis in Candida albicans (strain SC5314 / ATCC MYA-2876) (Yeast)

Class: Sulfur metabolism

Sub-pathway: sulfite from sulfate
Step 1 of 3: Sulfate adenylyltransferase, gene MET3 (CAALFM_C113870WA), UniProt Q9Y872, EC 2.7.7.4
  sulfate + ATP + H(+) = adenosine 5'-phosphosulfate + diphosphate [RHEA:18133]
  Location: Cytoplasm
  Function: Catalyzes the first intracellular reaction of sulfate assimilation, forming adenosine-5'-phosphosulfate (APS) from inorganic sulfate and ATP. Plays an important role in sulfate activation as a component of the biosynthesis pathway of sulfur-containing amino acids.
  Evidence for the pathway: by sequence model
